albendazole sulfoxide
Capra hircus, Comparative Toxicogenomics Database, MeSH C027186

Interactions in context:
- albendazole sulfoxide inhibits the reaction [ABCG2 protein results in increased transport of bisbenzimide ethoxide trihydrochloride] (PMID 24389113)

Effects on cell and tissue processes:
- albendazole sulfoxide inhibits the reaction [ABCG2 protein affects positive regulation of transport], in Madin Darby Canine Kidney Cells (PMID 24389113)
